ZRANB1: pathway-derived functional interactions
Reactome functional interaction network. Organism: Homo sapiens.

ZRANB1 is functionally linked, without direction, to [same complex, shared input] APC.
ZRANB1 is functionally linked, without direction, to [same complex] TRAF6.